MIR6820 (Homo sapiens): relations recorded in Comparative Toxicogenomics Database

MIR6820 is affected by 17beta-estradiol [PMID 30328349].